(5S)-3-[(1S,2R,4aR,6R,8aS)-2-(but-2-en-2-yl)-3,4a,6-trimethyl-1,2,4a,5,6,7,8,8a-octahydronaphthalene-1-carbonyl]-5-(2-methylpropyl)-2,5-dihydro-1H-pyrrol-2-one (cpd39392) in ModelSEED biochemistry

formula C26H39NO2, charge 0; SMILES C/C=C(\C)[C@@H]1C(C)=C[C@]2(C)C[C@H](C)CC[C@H]2[C@@H]1C(=O)C1=C[C@H](CC(C)C)NC1=O; InChIKey DBHUBRADIOMJGQ-YMBOSVBOSA-N

ChEBI 169934

Formed in:
- (5S)-5-(2-methylpropyl)-3-[(2E,6R,8E,10E,12E)-6,8,10,12-tetramethyltetradeca-2,8,10,12-tetraenoyl]-2,5-dihydro-1H-pyrrol-2-one => (5S)-3-[(1S,2R,4aR,6R,8aS)-2-(but-2-en-2-yl)-3,4a,6-trimethyl-1,2,4a,5,6,7,8,8a-octahydronaphthalene-1-carbonyl]-5-(2-methylpropyl)-2,5-dihydro-1H-pyrrol-2-one (rxn56285)
Consumed in:
- (5S)-3-[(1S,2R,4aR,6R,8aS)-2-(but-2-en-2-yl)-3,4a,6-trimethyl-1,2,4a,5,6,7,8,8a-octahydronaphthalene-1-carbonyl]-5-(2-methylpropyl)-2,5-dihydro-1H-pyrrol-2-one <=> 3-{[(1S,2R,4aR,6R,8aS)-2-(but-2-en-2-yl)-3,4a,6-trimethyl-1,2,4a,5,6,7,8,8a-octahydronaphthalen-1-yl](hydroxy)methylidene}-5-(2-methylpropyl)-2,3-dihydro-1H-pyrrol-2-one (rxn56283)